Reaction: H2O + N-Heptyl-beta-D-glucoside <-> beta-D-Glucose + Heptanol (SABIO-RK)

Oryza sativa: beta-glucosidase (EC 3.2.1.21).
  - N-Heptyl-beta-D-glucoside + H2O => beta-D-Glucose + Heptanol; rate law Michaelis-Menten; recombinant; pH 5, 30 °C; kcat 4.25 ± 0.1 s^-1, kcat/Km(N-Heptyl-beta-D-glucoside) 850 M^-1 s^-1, concentration(N-Heptyl-beta-D-glucoside) 0.001 to 0.025 M, Km(N-Heptyl-beta-D-glucoside) 0.005 ± 0.0003 M
Oryza sativa: beta-glucosidase (EC 3.2.1.21), BGLU7 (Q75I93). Source: Beta-glucosidase, exo-beta-glucanase and pyridoxine transglucosylase activities of rice BGlu1 (PMID 14692878).
  - N-Heptyl-beta-D-glucoside + H2O => Heptanol + beta-D-Glucose; rate law Michaelis-Menten; recombinant; pH 5, 30 °C; kcat 0.87 ± 0.22 s^-1, kcat/Km(N-Heptyl-beta-D-glucoside) 620 ± 20 M^-1 s^-1, Km(N-Heptyl-beta-D-glucoside) 0.00141 ± 0.00027 M